A KEGG ortholog group

## Diseases
Disorders of adaptive immunity (H02526)

## Functional classification
KEGG Orthology (KO) > Brite Hierarchies > Protein families: genetic information processing > Ubiquitin system
Ubiquitin system > Ubiquitin ligases (E3) > Multi subunit Ring-finger type E3 > Multi subunit type E3 associated proteins

Name of this ortholog: influenza virus NS1A-binding protein
KEGG ortholog K15046
Symbol: IVNS1ABP, NS1BP

## Genes in model organisms
Homo sapiens (human): IVNS1ABP
Mus musculus (house mouse): Ivns1abp
Caenorhabditis elegans (nematode): ivns-1
Rattus norvegicus (rat): Ivns1abp
Danio rerio (zebrafish): ivns1abpb, ivns1abpa

## References
Dunham EE et al. The aryl hydrocarbon receptor signaling pathway is modified through interactions with a Kelch protein. Mol Pharmacol 70:8-15 (2006) doi:10.1124/mol.106.024380
Wolff T et al. NS1-Binding protein (NS1-BP): a novel human protein that interacts with the influenza A virus nonstructural NS1 protein is relocalized in the nuclei of infected cells. J Virol 72:7170-80 (1998) PMID:9696811
